Actin filaments
Organism: Homo sapiens
Source: HPA subcellular, additional location

Members (48):
ANG, ANKRD23, ANKRD62, ARAP2, ARHGAP21, ATG4A, BBOX1, CNR1, CTPS1, ENPP2, ERBB3, EXD3, GPR137, GPX8, ICOS, INTS6, KCNK6, KLHL14, LYSMD4, MPP4, MRPS10, MTMR9, NEURL1B, NPFFR2, ONECUT2, POU6F1, PSMD1, RGS7BP, RMDN1, RTN4R, SEC16B, SHLD2, SIPA1L1, SLC25A48, SLC46A3, SMTN, STOX2, SWAP70, SYNPO, TARS1, TAS2R10, TMOD3, TMTC2, WWC3, ZC2HC1A, ZFP62, ZNF74, ZSCAN22